laurolactam
Homo sapiens, Comparative Toxicogenomics Database, MeSH C474694

Interactions in context:
- laurolactam binds to and results in decreased activity of AR protein (PMID 27633901)
- laurolactam binds to and results in decreased activity of ESR1 protein (PMID 27633901)
- laurolactam binds to and results in decreased activity of NR3C1 protein (PMID 27633901)
- laurolactam binds to and results in decreased activity of PGR protein (PMID 27633901)
